A compound

[Properties]
Formula: C20H32N6O12S2
Exact mass: 612.1520
Mol weight: 612.64

[Reactions]
2 Glutathione + NAD+ <=> this compound + NADH + H+ (R00094, EC 1.8.1.7)
2 Glutathione + NADP+ <=> this compound + NADPH + H+ (R00115, EC 1.8.1.7)
Oxygen + 2 Glutathione <=> this compound + Hydrogen peroxide (R00120, EC 1.8.3.3)
Hydrogen peroxide + 2 Glutathione <=> this compound + 2 H2O (R00274, EC 1.11.1.9)
Dehydroascorbate + 2 Glutathione <=> this compound + Ascorbate (R01108, EC 1.8.5.1)
Cystine + 2 Glutathione <=> this compound + 2 Cysteine (R01109, EC 1.8.4.4)
Homocystine + 2 Glutathione <=> this compound + 2 Homocysteine (R01110, EC 1.8.4.1)
CoA + this compound <=> CoA-glutathione + Glutathione (R01111, EC 1.8.4.3)
L-Cystine + 2 Glutathione <=> this compound + 2 L-Cysteine (R01113, EC 1.8.4.4)
L-Homocystine + 2 Glutathione <=> 2 L-Homocysteine + this compound (R01292, EC 1.8.4.1)
Thiosulfate + 2 Glutathione + H+ <=> Sulfite + this compound + Hydrogen sulfide (R01875, EC 2.8.1.3)
Insulin + 2 Glutathione <=> Reduced insulin + this compound (R02824, EC 1.8.4.2)
Lipid hydroperoxide + 2 Glutathione <=> Lipid + this compound + 2 H2O (R03167, EC 1.11.1.12)
Protein dithiol + this compound <=> Protein disulfide + 2 Glutathione (R03915, EC 1.8.4.2)
Pyrimidodiazepine + this compound + H2O <=> 6-Pyruvoyltetrahydropterin + 2 Glutathione (R03984, EC 1.5.4.1)
[Xanthine dehydrogenase] + this compound <=> [Xanthine oxidase] + 2 Glutathione (R04039, EC 1.8.4.7)
Hydrochloric acid + Hydroquinone + this compound <=> Chlorohydroquinone + 2 Glutathione (R05267, EC 2.5.1.-)
2,5-Dichlorohydroquinone + 2 Glutathione <=> Chlorohydroquinone + this compound + Hydrochloric acid (R05269, EC 2.5.1.-)
Tetrachlorohydroquinone + 2 Glutathione <=> 2,3,6-Trichlorohydroquinone + this compound + Hydrochloric acid (R05402, EC 1.21.4.5)
2,3,6-Trichlorohydroquinone + 2 Glutathione <=> 2,6-Dichlorohydroquinone + this compound + Hydrochloric acid (R05403, EC 1.21.4.5)
AMP + Sulfite + this compound <=> Adenylyl sulfate + 2 Glutathione (R05717, EC 1.8.4.9)
Methylarsonate + 2 Glutathione <=> Methanearsonous acid + this compound + H2O (R05748, EC 1.20.4.2)
2 Glutathione + 5(S)-HPETE <=> this compound + 5(S)-HETE + H2O (R07034, EC 1.11.1.12)
2 Glutathione + 15(S)-HPETE <=> this compound + (15S)-15-Hydroxy-5,8,11-cis-13-trans-eicosatetraenoate + H2O (R07035, EC 1.11.1.12)
15-Demethoxy-epsilon-rhodomycin + Oxygen + 2 Glutathione <=> beta-Rhodomycin + CO2 + H2O + this compound (R09338)
Selenite + 4 Glutathione + 2 H+ <=> Selenodiglutathione + this compound + 3 H2O (R09367)
Selenodiglutathione + Glutathione <=> Glutathioselenol + this compound (R09368)
2-(Glutathione-S-yl)-hydroquinone + Glutathione <=> this compound + Hydroquinone (R11659, EC 1.8.5.7)
2 Glutathione + ROOH <=> this compound + H2O + ROH (R12578, EC 1.11.1.27)
2 Glutathione + 12(S)-HPETE <=> this compound + 12(S)-HETE + H2O (R13043, EC 1.11.1.12)

[Pathways]
Glutathione metabolism (map00480)
Metabolic pathways (map01100)
Biosynthesis of cofactors (map01240)
Ferroptosis (map04216)
Thyroid hormone synthesis (map04918)
Chemical carcinogenesis - reactive oxygen species (map05208)
Diabetic cardiomyopathy (map05415)

[Networks]
Glutathione biosynthesis (nt06026)
Ferroptosis (nt06525)

The compound described above: Glutathione disulfide
KEGG compound C00127
Also called: GSSG; Oxiglutatione; Oxidized glutathione

[Comment]
Same as: D00031

[Cross-references]
CAS: 27025-41-8
PubChem: 3427
ChEBI: 167606 17858
PDB-CCD: GDS[PDBj]
J-GLOBAL: J415.688I
